MNXR163160: UDP-N-acetylmuramoyl-tripeptide--D-alanyl-D-alanine ligase

Reaction: UDP-N-acetyl-alpha-D-muramoyl-L-alanyl-gamma-D-glutamyl-L-lysine + D-alanyl-D-alanine + ATP = UDP-N-acetyl-alpha-D-muramoyl-L-alanyl-gamma-D-glutamyl-L-lysyl-D-alanyl-D-alanine + ADP + phosphate
Not balanced or not checked.
Compounds:
- UDP-N-acetyl-alpha-D-muramoyl-L-alanyl-gamma-D-glutamyl-L-lysine (MNXM1094340; biggM:uamagl)
- D-alanyl-D-alanine (MNXM1364010; chebi:57822), C6H12N2O3, charge 0, SMILES C[C@@H]([NH3+])C(=O)N[C@H](C)C(=O)[O-]
- ATP (MNXM3; chebi:30616), C10H12N5O13P3, charge -4, SMILES NC1=NC=NC2=C1N=CN2[C@@H]1O[C@H](COP(=O)([O-])OP(=O)([O-])OP(=O)([O-])[O-])[C@@H](O)[C@H]1O
- UDP-N-acetyl-alpha-D-muramoyl-L-alanyl-gamma-D-glutamyl-L-lysyl-D-alanyl-D-alanine (MNXM1094341; biggM:uamaglaa)
- ADP (MNXM40333; chebi:456216), C10H12N5O10P2, charge -3, SMILES NC1=NC=NC2=C1N=CN2[C@@H]1O[C@H](COP(=O)([O-])OP(=O)([O-])[O-])[C@@H](O)[C@H]1O
- phosphate (MNXM9; chebi:43474), HO4P, charge -2, SMILES [H]OP(=O)([O-])[O-]

The same reaction in each source database:
- BiGG UAATAAL (UDP-N-acetylmuramoyl-tripeptide--D-alanyl-D-alanine ligase): ADP C10H12N5O10P2 + H+ + Phosphate + UDP-N-acetyl-alpha-D-muramoyl-L-alanyl-gamma-D-glutamyl-L-lysyl-D-alanyl-D-alanine = D-Alanyl-D-alanine + ATP C10H12N5O13P3 + UDP-N-acetyl-alpha-D-muramoyl-L-alanyl-gamma-D-glutamyl-L-lysine
